Ortholog: anaerobic C4-dicarboxylate transporter DcuA
KEGG ortholog K07791
Symbol: dcuA

[Functional classification]
- KEGG Orthology (KO) > Brite Hierarchies > Protein families: signaling and cellular processes > Transporters
- Transporters > Other transporters > Electrochemical potential-driven transporters

[Genes in model organisms]
- Escherichia coli K-12 MG1655: dcuA

[Cross-references]
- COG: COG2704
- TC: 2.A.13.1

[References]
- Engel P et al. Anaerobic fumarate transport in Escherichia coli by an fnr-dependent dicarboxylate uptake system which is different from the aerobic dicarboxylate uptake system. J Bacteriol 174:5533-9 (1992) PMID:1512189
- Six S et al. Escherichia coli possesses two homologous anaerobic C4-dicarboxylate membrane transporters (DcuA and DcuB) distinct from the aerobic dicarboxylate transport system (Dct). J Bacteriol 176:6470-8 (1994) PMID:7961398
